Curated chemical-gene interactions, Comparative Toxicogenomics Database (part 2 of 3)
Organism: Rattus norvegicus

- [Fructose results in decreased triglyceride homeostasis] which results in increased abundance of the compound, in Serum (PMID 25679220, 31005848)
- [Fructose results in decreased triglyceride homeostasis] which results in increased abundance of the compound, in Kidney (PMID 31233715)
- Genistein inhibits the reaction [[Dietary Fats results in decreased triglyceride homeostasis] which results in increased abundance of the compound], in Liver (PMID 27171397)
- Genistein inhibits the reaction [[Dietary Fats results in decreased triglyceride homeostasis] which results in increased abundance of the compound], in Serum (PMID 27171397)
- geraniol inhibits the reaction [[Fructose results in decreased triglyceride homeostasis] which results in increased abundance of the compound], in Serum (PMID 25679220, 31005848)
- geraniol inhibits the reaction [[[Methionine deficiency co-treated with Choline deficiency] results in decreased triglyceride homeostasis] which results in increased abundance of the compound], in Liver (PMID 26695085)
- geraniol promotes the reaction [Pioglitazone inhibits the reaction [[Fructose results in decreased triglyceride homeostasis] which results in increased abundance of the compound]], in Serum (PMID 25679220)
- Glutamine inhibits the reaction [[Fructose results in decreased triglyceride homeostasis] which results in increased abundance of the compound], in Kidney (PMID 31233715)
- Glyburide inhibits the reaction [[Streptozocin results in decreased triglyceride homeostasis] which results in increased abundance of the compound], in Serum (PMID 30582900)
- Hymecromone inhibits the reaction [[Carbon Tetrachloride affects triglyceride homeostasis] which results in increased abundance of the compound], in Serum (PMID 27185181)
- [Isoniazid results in decreased triglyceride homeostasis] which results in increased abundance of the compound, in Liver (PMID 32673658)
- [laquinimod analog results in decreased triglyceride homeostasis] which results in decreased abundance of the compound, in Serum (PMID 28433708)
- [lead acetate results in decreased triglyceride homeostasis] which results in increased abundance of the compound, in Plasma (PMID 30251767)
- [Letrozole results in decreased triglyceride homeostasis] which results in increased abundance of the compound, in Plasma (PMID 31295448)
- Melatonin inhibits the reaction [[[Dietary Fats co-treated with Ethanol] results in decreased triglyceride homeostasis] which results in increased abundance of the compound], in Serum (PMID 30372842)
- [Metformin affects triglyceride homeostasis] which results in decreased abundance of the compound, in Blood (PMID 32298659)
- Metformin inhibits the reaction [[[Dietary Fats co-treated with Fructose] results in decreased triglyceride homeostasis] which results in increased abundance of the compound], in Blood (PMID 30256492)
- Metformin inhibits the reaction [[Dietary Fats results in decreased triglyceride homeostasis] which results in increased abundance of the compound], in Plasma (PMID 27551045)
- [[Methionine deficiency co-treated with Choline deficiency] results in decreased triglyceride homeostasis] which results in decreased abundance of the compound, in Serum (PMID 26695085)
- [[Methionine deficiency co-treated with Choline deficiency] results in decreased triglyceride homeostasis] which results in increased abundance of the compound, in Liver (PMID 26695085)
- [Mitogens results in decreased triglyceride homeostasis] which results in increased abundance of the compound, in Liver (PMID 29760339)
- [Niacinamide affects triglyceride homeostasis] which results in decreased abundance of the compound, in Blood (PMID 32298659)
- [Niacinamide co-treated with S-Adenosylmethionine co-treated with Hydralazine] inhibits the reaction [[[Sucrose co-treated with Orotic Acid] results in decreased triglyceride homeostasis] which results in increased abundance of the compound], in Liver (PMID 33408299)
- [Nicotine affects triglyceride homeostasis] which results in decreased abundance of the compound, in Serum (PMID 31972234)
- Nigella sativa oil inhibits the reaction [[bisphenol A affects triglyceride homeostasis] which results in increased abundance of the compound], in Serum (PMID 33315269)
- Orlistat inhibits the reaction [[Dietary Fats results in decreased triglyceride homeostasis] which results in increased abundance of the compound], in Serum (PMID 32450208)
- Particulate Matter promotes the reaction [[[Cholesterol, Dietary co-treated with NG-Nitroarginine Methyl Ester] results in decreased triglyceride homeostasis] which results in increased abundance of the compound], in Blood (PMID 29423081)
- [Particulate Matter results in decreased triglyceride homeostasis] which results in increased abundance of the compound, in Blood (PMID 29423081)
- [perfluoroundecanoic acid results in decreased triglyceride homeostasis] which results in increased abundance of the compound, in Testis (PMID 33549592)
- Pioglitazone inhibits the reaction [[Fructose results in decreased triglyceride homeostasis] which results in increased abundance of the compound], in Serum (PMID 25679220)
- Plant Extracts inhibits the reaction [[Carbofuran results in decreased triglyceride homeostasis] which results in increased abundance of the compound], in Serum (PMID 34264070)
- Plant Extracts inhibits the reaction [[Carbon Tetrachloride results in decreased triglyceride homeostasis] which results in increased abundance of the compound], in Liver (PMID 29129047)
- Plant Extracts inhibits the reaction [[Dietary Fats results in decreased triglyceride homeostasis] which results in increased abundance of the compound], in Serum (PMID 30643537)
- Plant Extracts inhibits the reaction [[Dietary Fats results in decreased triglyceride homeostasis] which results in increased abundance of the compound], in Liver (PMID 30643537)
- Plant Extracts inhibits the reaction [[Ethanol results in decreased triglyceride homeostasis] which results in increased abundance of the compound], in Plasma (PMID 27795452)
- Plant Extracts inhibits the reaction [[Ethanol results in decreased triglyceride homeostasis] which results in increased abundance of the compound], in Liver (PMID 27795452)
- Plant Oils inhibits the reaction [[lead acetate results in decreased triglyceride homeostasis] which results in increased abundance of the compound], in Plasma (PMID 30251767)
- [Poloxamer results in decreased triglyceride homeostasis] which results in increased abundance of the compound, in Serum (PMID 29071762)
- Polysaccharides inhibits the reaction [[Thiamethoxam results in decreased triglyceride homeostasis] which results in increased abundance of the compound], in Plasma (PMID 30520268)
- [[Propolis co-treated with Streptozocin co-treated with Chlorpyrifos] results in decreased triglyceride homeostasis] which results in increased abundance of the compound, in Plasma (PMID 31400774)
- [[Propolis co-treated with Streptozocin] results in decreased triglyceride homeostasis] which results in increased abundance of the compound, in Plasma (PMID 31400774)
- Propolis inhibits the reaction [[[Streptozocin co-treated with Chlorpyrifos] results in decreased triglyceride homeostasis] which results in increased abundance of the compound], in Plasma (PMID 31400774)
- [Puromycin results in decreased triglyceride homeostasis] which results in increased abundance of the compound, in Plasma (PMID 30682439)
- [Pyrazinamide results in decreased triglyceride homeostasis] which results in increased abundance of the compound, in Serum (PMID 22431067)
- Quercetin inhibits the reaction [[Doxorubicin results in decreased triglyceride homeostasis] which results in increased abundance of the compound], in Serum (PMID 29474904)
- [Rotenone results in decreased triglyceride homeostasis] which results in decreased abundance of the compound, in Blood (PMID 28374803)
- scoparone inhibits the reaction [[Carbon Tetrachloride affects triglyceride homeostasis] which results in increased abundance of the compound], in Serum (PMID 27185181)
- Silymarin inhibits the reaction [[Carbofuran results in decreased triglyceride homeostasis] which results in increased abundance of the compound], in Serum (PMID 34264070)
- Silymarin inhibits the reaction [[Carbon Tetrachloride results in decreased triglyceride homeostasis] which results in increased abundance of the compound], in Liver (PMID 29129047)
- Silymarin inhibits the reaction [[Ethanol results in decreased triglyceride homeostasis] which results in increased abundance of the compound], in Plasma (PMID 27795452)
- Silymarin inhibits the reaction [[Ethanol results in decreased triglyceride homeostasis] which results in increased abundance of the compound], in Liver (PMID 27795452)
- Simvastatin inhibits the reaction [[Poloxamer results in decreased triglyceride homeostasis] which results in increased abundance of the compound], in Serum (PMID 29071762)
- [Sodium Selenite co-treated with alpha-Tocopherol] inhibits the reaction [[bisphenol A results in decreased triglyceride homeostasis] which results in increased abundance of the compound], in Blood (PMID 30057697)
- [Sodium Selenite results in increased abundance of Selenium] inhibits the reaction [[barium chloride affects triglyceride homeostasis] which results in increased abundance of the compound], in Plasma (PMID 27941167)
- [[Sodium Selenite results in increased abundance of Selenium] which co-treated with Ascorbic Acid] inhibits the reaction [[barium chloride affects triglyceride homeostasis] which results in increased abundance of the compound], in Plasma (PMID 27941167)
- Spironolactone inhibits the reaction [[Letrozole results in decreased triglyceride homeostasis] which results in increased abundance of the compound], in Plasma (PMID 31295448)
- [[Streptozocin co-treated with Chlorpyrifos] results in decreased triglyceride homeostasis] which results in increased abundance of the compound, in Plasma (PMID 31400774)
- [[Streptozocin co-treated with Dietary Fats] results in decreased triglyceride homeostasis] which results in increased abundance of the compound, in Plasma (PMID 28946194)
- [Streptozocin results in decreased triglyceride homeostasis] which results in increased abundance of the compound, in Serum (PMID 30582900)
- [Streptozocin results in decreased triglyceride homeostasis] which results in increased abundance of the compound, in Plasma (PMID 31400774)
- [[Sucrose co-treated with Orotic Acid] results in decreased triglyceride homeostasis] which results in increased abundance of the compound, in Liver (PMID 33408299)
- [Sulpiride results in decreased triglyceride homeostasis] which results in increased abundance of the compound, in Plasma (PMID 29551354)
- [tasquinimod analog results in decreased triglyceride homeostasis] which results in decreased abundance of the compound, in Serum (PMID 28433708)
- [Thiamethoxam results in decreased triglyceride homeostasis] which results in increased abundance of the compound, in Plasma (PMID 30520268)
- Thioctic Acid inhibits the reaction [[Mitogens results in decreased triglyceride homeostasis] which results in increased abundance of the compound], in Liver (PMID 29760339)
- thymoquinone inhibits the reaction [[bisphenol A affects triglyceride homeostasis] which results in increased abundance of the compound], in Serum (PMID 33315269)
- [Tobacco Smoke Pollution results in decreased triglyceride homeostasis] which results in decreased abundance of the compound, in Blood (PMID 27793746, 27818348)
- Zinc inhibits the reaction [[[efavirenz co-treated with Lamivudine co-treated with Tenofovir] affects triglyceride homeostasis] which results in increased abundance of the compound], in Plasma (PMID 36309141)
- Zinc inhibits the reaction [[[efavirenz co-treated with Lamivudine co-treated with Tenofovir] affects triglyceride homeostasis] which results in increased abundance of the compound], in Liver (PMID 36309141)
- 1,3,4-thiadiazole analog inhibits the reaction [[tyloxapol affects triglyceride metabolic process] which results in increased abundance of the compound], in Serum (PMID 30905023)
- [[2-cyano-N-((ethylamino)carbonyl)-2-(methoxyimino)acetamide co-treated with mancozeb] affects triglyceride metabolic process] which results in increased abundance of the compound, in Serum (PMID 37009748)
- 4-(2-methylthiophenyl)-N-(1,2,3,4-tetrahydronaphthalen-1-yl)-1-piperazinehexanamide inhibits the reaction [[[Dietary Fats co-treated with Isoproterenol] affects triglyceride metabolic process] which results in increased abundance of the compound], in Serum (PMID 32329363)
- 7-hydroxycoumarin inhibits the reaction [[Streptozocin affects triglyceride metabolic process] which results in increased abundance of the compound], in Serum (PMID 36650709)
- [Acetaminophen affects triglyceride metabolic process] which results in increased abundance of the compound, in Serum (PMID 33350580)
- Acetates inhibits the reaction [[[Streptozocin co-treated with Fructose] affects triglyceride metabolic process] which results in increased abundance of the compound], in Plasma (PMID 34656705)
- Acetates inhibits the reaction [[[Streptozocin co-treated with Fructose] affects triglyceride metabolic process] which results in increased abundance of the compound], in Hypothalamus (PMID 34656705)
- Acetates inhibits the reaction [[[Streptozocin co-treated with Fructose] affects triglyceride metabolic process] which results in increased abundance of the compound], in Pituitary Gland (PMID 34656705)
- Acetates inhibits the reaction [[[Streptozocin co-treated with Fructose] affects triglyceride metabolic process] which results in increased abundance of the compound], in Ovary (PMID 34656705)
- [Acrylamide affects triglyceride metabolic process] which results in increased abundance of the compound, in Serum (PMID 29658313)
- ADM protein inhibits the reaction [[Letrozole affects triglyceride metabolic process] which results in increased abundance of the compound], in Serum (PMID 33491863)
- [Aflatoxin B1 affects triglyceride metabolic process] which results in increased abundance of the compound, in Serum (PMID 32418920)
- [Amiodarone affects triglyceride metabolic process] which results in increased abundance of the compound, in Plasma (PMID 27197836)
- [ammonium 2,3,3,3-tetrafluoro-2-(heptafluoropropoxy)-propanoate affects triglyceride metabolic process] which results in decreased abundance of the compound, in Serum (PMID 38583503)
- angelicae sinensis extract inhibits the reaction [[Dietary Fats affects triglyceride metabolic process] which results in increased abundance of the compound], in Liver (PMID 36989710)
- Arbutin inhibits the reaction [[Isoproterenol affects triglyceride metabolic process] which results in increased abundance of the compound], in Heart (PMID 32757845)
- argan oil inhibits the reaction [[Hydrogen Peroxide affects triglyceride metabolic process] which results in increased abundance of the compound], in Blood (PMID 29463041)
- [Arsenic affects triglyceride metabolic process] which results in increased abundance of the compound, in Plasma (PMID 36813806)
- Aspirin inhibits the reaction [[Diethylhexyl Phthalate affects triglyceride metabolic process] which results in increased abundance of the compound], in Liver, Cell Line (PMID 36988346)
- Atorvastatin inhibits the reaction [[[Dietary Fats co-treated with Isoproterenol] affects triglyceride metabolic process] which results in increased abundance of the compound], in Serum (PMID 32329363)
- Atorvastatin inhibits the reaction [[Dietary Fats results in increased triglyceride metabolic process] which results in increased abundance of the compound], in Adipose Tissue, White (PMID 39577827)
- Atorvastatin inhibits the reaction [[[Fructose co-treated with Dietary Fats] affects triglyceride metabolic process] which results in increased abundance of the compound], in Plasma (PMID 32259528)
- Atorvastatin inhibits the reaction [[[Fructose co-treated with Dietary Fats] affects triglyceride metabolic process] which results in increased abundance of the compound], in Kidney (PMID 32259528)
- Atropine inhibits the reaction [[Dichlorvos affects triglyceride metabolic process] which results in decreased abundance of the compound], in Liver (PMID 39733793)
- Betaine inhibits the reaction [[Doxorubicin affects triglyceride metabolic process] which results in increased abundance of the compound], in Serum (PMID 38651543)
- Bezafibrate inhibits the reaction [[tyloxapol affects triglyceride metabolic process] which results in increased abundance of the compound], in Serum (PMID 30905023)
- bisacurone inhibits the reaction [[[Dietary Sugars co-treated with Dietary Fats co-treated with Streptozocin] affects triglyceride metabolic process] which results in increased abundance of the compound], in Plasma (PMID 36510688)
- [bisphenol A affects triglyceride metabolic process] which results in increased abundance of the compound, in Liver (PMID 31551937, 34165232, 35890622)
- [bisphenol A affects triglyceride metabolic process] which results in increased abundance of the compound, in Serum (PMID 31551937, 31661889, 34165232)
- [bisphenol A affects triglyceride metabolic process] which results in increased abundance of the compound, in Plasma (PMID 34067838)
- [bisphenol A affects triglyceride metabolic process] which results in increased abundance of the compound, in Fetus, Heart (PMID 36291063)
- bisphenol A diglycidyl ether inhibits the reaction [[Methylprednisolone affects triglyceride metabolic process] which results in increased abundance of the compound], in Serum (PMID 37659742)
- bisphenol A promotes the reaction [[Fructose affects triglyceride metabolic process] which results in increased abundance of the compound], in Serum (PMID 31661889)
- [BMS201038 affects triglyceride metabolic process] which results in decreased abundance of the compound, in Serum (PMID 34902352)
- [BMS201038 affects triglyceride metabolic process] which results in increased abundance of the compound, in Liver (PMID 34902352)
- BMS201038 inhibits the reaction [[Triiodothyronine affects triglyceride metabolic process] which results in decreased abundance of the compound], in Liver (PMID 34902352)
- [[Cadmium Chloride co-treated with Cadmium] affects triglyceride metabolic process] which results in increased abundance of the compound, in Serum (PMID 36718047)
- [[Cadmium Chloride results in increased abundance of Cadmium] which affects triglyceride metabolic process] which results in increased abundance of the compound, in Serum (PMID 33280922)
- caffeic acid phenethyl ester inhibits the reaction [[Carrageenan affects triglyceride metabolic process] which results in decreased abundance of the compound], in Foot (PMID 34789018)
- Caffeine inhibits the reaction [[Dietary Fats affects triglyceride metabolic process] which results in increased abundance of the compound], in Serum (PMID 29249184)
- [Carbon Tetrachloride affects triglyceride metabolic process] which results in increased abundance of the compound, in Plasma (PMID 23374533, 37009719)
- [Carrageenan affects triglyceride metabolic process] which results in decreased abundance of the compound, in Foot (PMID 34789018)
- [Chlorpyrifos affects triglyceride metabolic process] which results in increased abundance of the compound, in Plasma (PMID 27760213)
- [Chlorpyrifos affects triglyceride metabolic process] which results in increased abundance of the compound, in Serum (PMID 39419344)
- [[Chlorpyrifos co-treated with Dimethoate] affects triglyceride metabolic process] which results in increased abundance of the compound, in Serum (PMID 39419344)
- [[Cholecalciferol co-treated with Dietary Fats co-treated with Particulate Matter] affects triglyceride metabolic process] which results in increased abundance of the compound, in Serum (PMID 36603807)
- [Cholesterol, Dietary affects triglyceride metabolic process] which results in increased abundance of the compound, in Serum (PMID 35654319, 35734936)
- [Cisplatin affects triglyceride metabolic process] which results in increased abundance of the compound, in Blood (PMID 32860823)
- [Cisplatin affects triglyceride metabolic process] which results in increased abundance of the compound, in Liver (PMID 32860823)
- [Clove Oil co-treated with argan oil] inhibits the reaction [[Hydrogen Peroxide affects triglyceride metabolic process] which results in increased abundance of the compound], in Blood (PMID 29463041)
- [Coconut Oil affects triglyceride metabolic process] which results in increased abundance of the compound, in Serum (PMID 33217375)
- corilagin inhibits the reaction [[Doxorubicin affects triglyceride metabolic process] which results in increased abundance of the compound], in Serum (PMID 34605098)
- crocin inhibits the reaction [[[Streptozocin co-treated with Dietary Fats] affects triglyceride metabolic process] which results in increased abundance of the compound], in Blood (PMID 33021114)
- crocin promotes the reaction [Quercetin inhibits the reaction [[[Streptozocin co-treated with Dietary Fats] affects triglyceride metabolic process] which results in increased abundance of the compound]], in Blood (PMID 33021114)
- Curcumin inhibits the reaction [[Lamotrigine affects triglyceride metabolic process] which results in increased abundance of the compound], in Serum (PMID 38050455)
- Curcumin inhibits the reaction [[Tartrazine affects triglyceride metabolic process] which results in increased abundance of the compound], in Serum (PMID 28239801)
- cyanidin-3-O-beta-glucopyranoside inhibits the reaction [[bisphenol A affects triglyceride metabolic process] which results in increased abundance of the compound], in Liver (PMID 36597173)
- [[cypermethrin co-treated with decamethrin co-treated with fenvalerate co-treated with cyhalothrin co-treated with Allethrins] affects triglyceride metabolic process] which affects the abundance of the compound, in Serum (PMID 35678313)
- [[cypermethrin co-treated with decamethrin co-treated with fenvalerate co-treated with cyhalothrin co-treated with Allethrins] affects triglyceride metabolic process] which results in increased abundance of the compound, in Serum (PMID 33396045)
- [dapagliflozin co-treated with Atorvastatin] inhibits the reaction [[[Dietary Fats co-treated with Fructose] affects triglyceride metabolic process] which results in increased abundance of the compound], in Plasma (PMID 34939712)
- [dapagliflozin co-treated with Atorvastatin] inhibits the reaction [[[Fructose co-treated with Dietary Fats] affects triglyceride metabolic process] which results in increased abundance of the compound], in Plasma (PMID 32259528)
- [dapagliflozin co-treated with Atorvastatin] inhibits the reaction [[[Fructose co-treated with Dietary Fats] affects triglyceride metabolic process] which results in increased abundance of the compound], in Liver (PMID 32259528)
- dapagliflozin inhibits the reaction [[[Dietary Fats co-treated with Fructose] affects triglyceride metabolic process] which results in increased abundance of the compound], in Plasma (PMID 34939712)
- dapagliflozin inhibits the reaction [[[Fructose co-treated with Dietary Fats] affects triglyceride metabolic process] which results in increased abundance of the compound], in Kidney (PMID 32259528)
- dendropanoxide inhibits the reaction [[[Cadmium Chloride co-treated with Cadmium] affects triglyceride metabolic process] which results in increased abundance of the compound], in Serum (PMID 36718047)
- diaoxinxuekang inhibits the reaction [[Dietary Fats affects triglyceride metabolic process] which results in increased abundance of the compound], in Serum (PMID 37648050)
- [Dibutyl Phthalate affects triglyceride metabolic process] which results in increased abundance of the compound, in Serum (PMID 33508418)
- Dibutyl Phthalate promotes the reaction [[Dietary Fats affects triglyceride metabolic process] which results in increased abundance of the compound], in Serum (PMID 33508418)
- [Dichlorvos affects triglyceride metabolic process] which results in decreased abundance of the compound, in Liver (PMID 39733793)
- [Dietary Fats affects triglyceride metabolic process] which results in increased abundance of the compound, in Serum (PMID 23935743, 25694362, 29249184)
- [Dietary Fats affects triglyceride metabolic process] which results in increased abundance of the compound, in Liver (PMID 33383043, 36989710, 39536891)
- [Dietary Fats affects triglyceride metabolic process] which results in increased abundance of the compound, in Plasma (PMID 33596472, 34224971, 35174938)
- [[Dietary Fats co-treated with Cholesterol, Dietary co-treated with cyanoginosin LR] affects triglyceride metabolic process] which results in increased abundance of the compound, in Plasma (PMID 34740672)
- [[Dietary Fats co-treated with Diethylhexyl Phthalate] affects triglyceride metabolic process] which results in increased abundance of the compound, in Liver (PMID 33166671)
- [[Dietary Fats co-treated with Diethylhexyl Phthalate] affects triglyceride metabolic process] which results in increased abundance of the compound, in Serum (PMID 33166671)
- [[Dietary Fats co-treated with Dust] affects triglyceride metabolic process] which results in increased abundance of the compound, in Serum (PMID 34745924)
- [[Dietary Fats co-treated with Fructose] affects triglyceride metabolic process] which results in increased abundance of the compound, in Plasma (PMID 34939712)
- [[Dietary Fats co-treated with Isoproterenol] affects triglyceride metabolic process] which results in increased abundance of the compound, in Serum (PMID 32329363)
- [[Dietary Fats co-treated with Streptozocin] affects triglyceride metabolic process] which results in increased abundance of the compound, in Serum (PMID 36169646)
- [[Dietary Fats co-treated with Sucrose] affects triglyceride metabolic process] which results in increased abundance of the compound, in Serum (PMID 39746502, 39986364)
- [[Dietary Fats co-treated with Sucrose] affects triglyceride metabolic process] which results in increased abundance of the compound, in Liver (PMID 39746502)
- Dietary Fats promotes the reaction [[Permethrin affects triglyceride metabolic process] which results in increased abundance of the compound], in Plasma (PMID 34224971)
- [Dietary Fats results in increased triglyceride metabolic process] which results in increased abundance of the compound, in Serum (PMID 39577827)
- [Dietary Fats results in increased triglyceride metabolic process] which results in increased abundance of the compound, in Feces (PMID 39577827)
- [Dietary Fats results in increased triglyceride metabolic process] which results in increased abundance of the compound, in Adipose Tissue, White (PMID 39577827)
- [[Dietary Sugars co-treated with Dietary Fats co-treated with Streptozocin] affects triglyceride metabolic process] which results in increased abundance of the compound, in Plasma (PMID 36510688)
- [Diethylhexyl Phthalate affects triglyceride metabolic process] which results in decreased abundance of the compound, in Serum (PMID 30145988)
- [Diethylhexyl Phthalate affects triglyceride metabolic process] which results in increased abundance of the compound, in Liver, Cell Line (PMID 36988346)
- [Diethylhexyl Phthalate affects triglyceride metabolic process] which results in increased abundance of the compound, in Liver (PMID 33832334)
- [diethyl phosphate affects triglyceride metabolic process] which results in decreased abundance of the compound, in Serum (PMID 31835022)
- [diisononyl 1,2-cyclohexanedicarboxylic acid affects triglyceride metabolic process] which results in decreased abundance of the compound, in Mammary Glands, Animal (PMID 35861430)
- [Dimethoate affects triglyceride metabolic process] which results in increased abundance of the compound, in Serum (PMID 39419344)
- Dimethyl Fumarate inhibits the reaction [[[Streptozocin co-treated with Dietary Fats] affects triglyceride metabolic process] which results in increased abundance of the compound], in Plasma (PMID 36999408)

Compound: Triglycerides (MeSH D014280)
